AMPK-mTOR axis in the co-regulation of autophagy and immunometabolism
An Interplay Between Autophagy and Immunometabolism for Host Defense Against Mycobacterial Infection. Seungwha Paik, et al. Front Immunol. 2020;11:603951. PMC7688515, F2

AMPK-mTOR axis in the co-regulation of autophagy and immunometabolism. AMPK pathway primarily activates mitochondrial metabolism and oxidative phosphorylation, and induces autophagy through the activation of ULK1 and inhibition of mTOR pathway. AMPK activation by AICAR, metformin, ornithine or GABA exhibits antimicrobial effects against Mtb infection in macrophages. ESRRA is one of the AMPK-downstream signaling molecule which functions as an important transcription factor of ATGs and energy metabolism. Upon lysosomal damage, cytosolic lectin LGALS9 dissociates deubiquitinase USP9X from TAK1 and promotes K63-mediated ubiquitination of TAK1, thus leading to the activation of AMPK pathway. Whereas, the mTOR pathway activation promotes aerobic glycolysis and contributes Mtb to escape from autophagic degradation in host cells by blocking ULK1 complex formation. Meanwhile, mTOR signaling is closely related to HIF-1α expression in the regulation of immunometabolism during infection and aerobic glycolysis in both normal and cancer cells. Several anticancer drugs, such as ibrutinib and everolimus, induce autophagy and repress Mtb growth via inhibition of mTOR pathway in macrophages. In addition, succinate, an intermediate of TCA cycle, stimulates IL-1β production via HIF-1α activation in LPS-exposed macrophages.

Candidate Homo sapiens genes, from OCR of the figure and alias matching: USP9X, LGALS9, MTOR, ESRRA, ULK1, IL1B
